# TENM4+FLRT3
Organism: Homo sapiens

Receptors in cell-cell communication lists:
- ADGRL1 (Adhesion G protein-coupled receptor L1): listed by CellChatDB v2, CellPhoneDB v5; ADGRL signalling; cell-cell contact; Signaling by Fibronectin; ligand-receptor; PMID 25728924, 34022279, 27091502, 35907405